Reaction: Glycerate 1,3-bisphosphate + TDP <-> Glycerate 3-phosphate + dTTP (SABIO-RK)

Homo sapiens: phosphoglycerate kinase (EC 2.7.2.3), PGK1 (P00558). Source: Phosphorylation of pyrimidine L-deoxynucleoside analog diphosphates. Kinetics of phosphorylation and dephosphorylation of nucleoside analog diphosphates and triphosphates by 3-phosphoglycerate kinase (PMID 12080078).
  Glycerate 1,3-bisphosphate + TDP => dTTP + Glycerate 3-phosphate; tissue Hep-G2 cell; rate law Michaelis-Menten; recombinant; pH 7.5, 37 °C; kcat 0.3 ± 0.003 s^-1, Km(TDP) 0.0001605 ± 1.34e-05 M, concentration(Glycerate 1,3-bisphosphate) 0.004 M
  Glycerate 3-phosphate + dTTP => Glycerate 1,3-bisphosphate + TDP; tissue Hep-G2 cell; rate law Michaelis-Menten; recombinant; pH 7.5, 37 °C; concentration(Glycerate 3-phosphate) 0.004 M, Km(dTTP) 0.0001018 ± 1.89e-05 M, kcat 0.01667 ± 0.003333 s^-1
  TDP + Glycerate 1,3-bisphosphate => Glycerate 3-phosphate + dTTP; tissue Hep-G2 cell; concentration(Glycerate 1,3-bisphosphate) 0.004 M, kcat 1 ± 0.2 s^-1, Km(TDP) 0.0006354 ± 2.44e-05 M
  Glycerate 1,3-bisphosphate + TDP => Glycerate 3-phosphate + dTTP; tissue Hep-G2 cell; concentration(Glycerate 1,3-bisphosphate) 0.004 M, kcat 0.03 ± 0.002 s^-1, Km(TDP) 0.0002275 ± 3.35e-05 M
  dTTP + Glycerate 3-phosphate => Glycerate 1,3-bisphosphate + TDP; tissue Hep-G2 cell; concentration(Glycerate 3-phosphate) 0.004 M, kcat 0.1017 ± 0.02667 s^-1, Km(TTP) 5.75e-05 ± 5.6e-06 M
  dTTP + Glycerate 3-phosphate => Glycerate 1,3-bisphosphate + TDP; tissue Hep-G2 cell; concentration(Glycerate 3-phosphate) 0.004 M, Km(TTP) 5.99e-05 ± 6.1e-06 M, kcat 0.1183 ± 0.003333 s^-1
  Glycerate 3-phosphate + dTTP => TDP + Glycerate 1,3-bisphosphate; tissue Hep-G2 cell; concentration(Glycerate 3-phosphate) 0.004 M, Km(TTP) 7.8e-05 ± 3.2e-06 M, kcat 0.145 ± 0.03 s^-1
  dTTP + Glycerate 3-phosphate => TDP + Glycerate 1,3-bisphosphate; tissue Hep-G2 cell; Km(TTP) 6.12e-05 ± 4.8e-06 M, concentration(Glycerate 3-phosphate) 0.004 M, kcat 0.05167 ± 0.003333 s^-1